A human gene variant entry

## Variations
mutations; OmimVar: 606873

## Networks
Sphingolipid degradation (nt06014)
Lysosome (nt06551)

## Diseases
Sandhoff disease (H02017)

This variant is HEXB deficiency.
KEGG variant 3074v1, Homo sapiens
Type: 
Gene: HEXB  beta-hexosaminidase subunit beta isoform 1 preproprotein

## References
Bikker H et al. Demonstration of a Sandhoff disease-associated autosomal 50-kb deletion by field inversion gel electrophoresis. Hum Genet 81:287-8 (1989) PMID:2921040
